CAF-1 (chromatin assembly factor 1)
Signalling relations curated in SPIKE. Organism: Homo sapiens.

Complex with members: CHAF1A, CHAF1B, RBBP4
Upstream: ASF1A activates (+) CAF-1 by physical interaction, acting on CHAF1B [Mello 2002, PMID 11897662]
Upstream: ASF1B activates (+) CAF-1 by physical interaction, acting on CHAF1B [Mello 2002, PMID 11897662]
Upstream: PCNA activates (+) CAF-1 by physical interaction, acting on CHAF1B [Moggs 2000, PMID 10648606] [Zhu 2010, PMID 20112283]
Upstream: BLM activates (+) CAF-1 by physical interaction, acting on CHAF1A [Jiao 2004, PMID 15143166]
Upstream: PCNA regulates (effect not stated) CAF-1 by physical interaction, acting on CHAF1A. PCNA seems to activate CAF-1 (see  reference 20112283) [Moggs 2000, PMID 10648606]
Downstream: CAF-1 activates (+) ASF1A by physical interaction [Mello 2002, PMID 11897662]
Downstream: CAF-1 activates (+) ASF1B by physical interaction [Mello 2002, PMID 11897662]
Downstream: CAF-1 activates (+) H3-H4, acting on H4C15 [Zhu 2010, PMID 20112283]
Interacts with: ASF1A (IP) [PMID 11897662, 18378699]; CK2 (Y2H) [PMID 12396231]